Reaction: acetyl-CoA:oxaloacetate C-acetyltransferase [(pro-S)-carboxymethyl-forming, ADP-phosphorylating]
KEGG reaction R00352

Equation
ATP + Citrate + CoA <=> ADP + Orthophosphate + Acetyl-CoA + Oxaloacetate

Compounds
- ATP (C00002, C10H16N5O13P3)
- ADP (C00008, C10H15N5O10P2)
- Orthophosphate (C00009, H3PO4)
- CoA (C00010, C21H36N7O16P3S)
- Acetyl-CoA (C00024, C23H38N7O17P3S)
- Oxaloacetate (C00036, C4H4O5)
- Citrate (C00158, C6H8O7)

Substrate-product pairs
- ATP / ADP (RC00002)
- CoA / Acetyl-CoA (RC00004)
- Oxaloacetate / Citrate (RC00067)

Pathways
- Citrate cycle (TCA cycle) (map00020)
- Other carbon fixation pathways (map00720)
- Metabolic pathways (map01100)
- Biosynthesis of secondary metabolites (map01110)
- Microbial metabolism in diverse environments (map01120)
- Carbon metabolism (map01200)

Modules
- Reductive citrate cycle (Arnon-Buchanan cycle) (M00173)

Enzymes
- 4.1.3.9 Transferred to (EC 2.3.3.8)

Orthologs
- ATP citrate (pro-S)-lyase (ACLY, K01648): human ACLY; Arabidopsis ACLA-3, ACLA-1, ACLA-2, ACLB-1, ACLB-2
- ATP-citrate lyase alpha-subunit (aclA, K15230)
- ATP-citrate lyase beta-subunit (aclB, K15231)

Comment
- multi-step reaction (see R01322+R00354)

Cross-references
- RHEA: 21163
